Pathway: L-histidine biosynthesis
Organism: Prochlorococcus marinus (strain MIT 9215)

Class: Amino-acid biosynthesis

Sub-pathway: L-histidine from 5-phospho-alpha-D-ribose 1-diphosphate
Step 1 of 9: ATP phosphoribosyltransferase, gene hisG (P9215_06411), UniProt A8G3S5, EC 2.4.2.17
  1-(5-phospho-beta-D-ribosyl)-ATP + diphosphate = 5-phospho-alpha-D-ribose 1-diphosphate + ATP [RHEA:18473]
  Location: Cytoplasm
  Evidence for the pathway: by sequence model
Step 5 of 9: Imidazole glycerol phosphate synthase subunit HisF, gene hisF (P9215_05091), UniProt A8G3E4, EC 4.3.2.10
  5-[(5-phospho-1-deoxy-D-ribulos-1-ylimino)methylamino]-1-(5-phospho-beta-D-ribosyl)imidazole-4-carboxamide + L-glutamine = D-erythro-1-(imidazol-4-yl)glycerol 3-phosphate + 5-amino-1-(5-phospho-beta-D-ribosyl)imidazole-4-carboxamide + L-glutamate + H(+) [RHEA:24793]
  Location: Cytoplasm
  Function: IGPS catalyzes the conversion of PRFAR and glutamine to IGP, AICAR and glutamate. The HisF subunit catalyzes the cyclization activity that produces IGP and AICAR from PRFAR using the ammonia provided by the HisH subunit.
  Evidence for the pathway: by sequence model
Step 6 of 9: Imidazoleglycerol-phosphate dehydratase, gene hisB (P9215_03061), UniProt A8G2U2, EC 4.2.1.19
  D-erythro-1-(imidazol-4-yl)glycerol 3-phosphate = 3-(imidazol-4-yl)-2-oxopropyl phosphate + H2O [RHEA:11040]
  Location: Cytoplasm
  Evidence for the pathway: by sequence model
